EC 4.2.1.91, arogenate dehydratase (SABIO-RK enzyme)
Other names: L-arogenate hydro-lyase (decarboxylating; L-phenylalanine-forming); carboxycyclohexadienyl dehydratase; L-arogenate hydro-lyase (decarboxylating)
Class: Lyases > Carbon-oxygen lyases > Hydro-lyases

Reactions measured:
- L-Arogenate <-> H2O + L-Phenylalanine + CO2
- Prephenate <-> H2O + CO2 + Phenylpyruvate